Regulator: 4-[6-[4-(methoxycarbonylamino)phenyl]-4-(4-morpholinyl)-1-pyrazolo[3,4-d]pyrimidinyl]-1-piperidinecarboxylic acid methyl ester
Type: chemical
Organism: Homo sapiens
Identifier: CHEBI:94742

Targets:
- 4-[6-[4-(methoxycarbonylamino)phenyl]-4-(4-morpholinyl)-1-pyrazolo[3,4-d]pyrimidinyl]-1-piperidinecarboxylic acid methyl ester (chemical) down-regulates MTOR by chemical inhibition. Other